Pyrethrins
Musca domestica, Comparative Toxicogenomics Database, MeSH D011722

Interactions in context:
- PARA gene mutant form results in decreased susceptibility to [Pyrethrins co-treated with Piperonyl Butoxide] (PMID 29183579)
- PARA protein affects the susceptibility to Pyrethrins (PMID 23285178)
